Text mining of the figure suggests these Homo sapiens genes: AIMP2, CD36, FAT1, UTS2, GNAQ, GNA11, GNA14, GNA15, CRK, MAPK14, MAPK1, GRAP2, AHSA1, POLDIP2, MAPK11, MAPK12, MAPK13, MAPK3, MAPK8, MAPK9, MAPK10

Caption: Diagram of the proposed mechanism via which urantide regulates the UII/GPR14/MAPK/Erk/JNK signaling pathway in the livers of rats with AS. The UII antagonist urantide blocks UII binding to GPR14. AS, atherosclerosis; UII, urotensin II; GPR14, G protein-coupled-receptor 14; Gq, subtype of G protein; TFs, transcription factors; p, phosphorylated.
Paper: Urantide decreases hepatic steatosis in rats with experimental atherosclerosis via the MAPK/Erk/JNK pathway. Haipeng Cui, et al. Mol Med Rep. 2021 Apr;23(4):284. PMC7905324, F6
Pathway figure: Proposed mechanism via which urantide regulates the UII/GPR14/MAPK/Erk/JNK signaling pathway in the livers of rats with AS
